A drug group

Name of this drug group: Oxetorone
KEGG drug group DG00844

Members:
D08312  Oxetorone (INN)
D05290  Oxetorone fumarate (USAN)

Comment:
ATC code: N02CX06
